Ortholog: cutinase
KEGG ortholog K27357
Symbol: tfH
EC: 3.1.1.74

Functional classification:
* KEGG Orthology (KO) > Not Included in Pathway or Brite > Unclassified: metabolism > Enzymes with EC numbers
* Enzymes > 3. Hydrolases > 3.1  Acting on ester bonds > 3.1.1  Carboxylic-ester hydrolases > 3.1.1.74  cutinase

Cross-references:
* COG: COG4188
* GO: 0050525

References:
* Chen S et al. Identification and characterization of bacterial cutinase. J Biol Chem 283:25854-62 (2008) PMID:18658138
